Azathioprine
organism not stated, Comparative Toxicogenomics Database, MeSH D001379

Azathioprine results in decreased activity of protein:
- IGF1 (PMID 23958494)

Interactions in context:
- 3-methyladenine inhibits the reaction [Azathioprine results in decreased activity of IGF1 protein] (PMID 23958494)
- TPMT protein affects the metabolism of Azathioprine (PMID 11518009, 15792824, 16044099)
- XDH protein affects the metabolism of Azathioprine (PMID 15493119)
